viral-precursor-polyprotein (cpd28645) in ModelSEED biochemistry

Synonyms: viral precursor polyprotein

MetaCyc viral-precursor-polyprotein

Consumed in:
- H2O + viral-precursor-polyprotein <=> viral-precursor-polyprotein-fragments (rxn18119, EC 3.4.21.98)
- 4 H2O + viral-precursor-polyprotein <=> 5 viral-precursor-polyprotein-fragments (rxn47979, EC 3.4.21.98)